Echinomycin
Mus musculus, Comparative Toxicogenomics Database, MeSH D004448

Interactions in context:
- Echinomycin inhibits the reaction [cobaltous chloride results in increased activity of HIF1A protein] (PMID 16772336)
